TGFB signaling pathway
Molecular Genetics of Pancreatic Ductal Adenocarcinomas and Recent Implications for Translational Efforts. Georg Feldmann, et al. J Mol Diagn. 2008 Mar;10(2):111-122. PMC2259464, F2

The TGF-β signaling pathway. The TGF-β signaling pathway is activated by binding of the ligand TGF-β to TGF-β type II receptor at the cell surface, which facilitates the recruitment and phosphorylation of type I TGF-β receptor. The latter activates the SMAD transcription factors SMAD 2 or 3 by phosphorylation, which in turn releases them from the cytoplasmic anchoring protein SMAD anchor for receptor activation (SARA). The phosphorylated SMAD 2/3 proteins complex with SMAD4 and translocate to the nucleus where they modulate the expression of multiple SMAD target genes. Note that TGF-β signaling can also occur via SMAD-independent mechanisms (not shown). (Reproduced with permission from the International Society of Gastrointestinal Oncology).

Text mining of the figure suggests these Homo sapiens genes: SMAD2, SMAD3, SMAD4
